A biochemical reaction

Equation:
Tryprostatin A + [Reduced NADPH---hemoprotein reductase] + Oxygen <=> Fumitremorgin C + [Oxidized NADPH---hemoprotein reductase] + 2 H2O

Compounds:
  H2O (C00001, H2O)
  Oxygen (C00007, O2)
  [Reduced NADPH---hemoprotein reductase] (C03024)
  [Oxidized NADPH---hemoprotein reductase] (C03161)
  Fumitremorgin C (C20604, C22H25N3O3)
  Tryprostatin A (C20607, C22H27N3O3)

Substrate-product pairs:
  Fumitremorgin C / Tryprostatin A (RC03175)

Pathways:
  Staurosporine biosynthesis (map00404)
  Metabolic pathways (map01100)
  Biosynthesis of secondary metabolites (map01110)

Modules:
  Fumitremorgin alkaloid biosynthesis, tryptophan + proline => fumitremorgin C/A (M00786)

Name of this reaction: tryprostatin A,[reduced NADPH---hemoprotein reductase]:oxygen oxidoreductase
KEGG reaction R10416

Enzymes:
  1.14.21.11 Transferred to (EC 1.14.19.71)
  Transferred to 1.14.19.71 (EC 1.14.21.10)

Orthologs:
  fumitremorgin C synthase (FTME, CYP5066A, K17827)

Cross-references:
  RHEA: 35966
